Decreased testosterone by the fetal Leydig cells, Alterations in the fetal testis proteome
Key event 661, AOP-Wiki

Level of organisation: Molecular
Component: object fetal proteins (D005326), action abnormal

Part of:
- Modulation of Adult Leydig Cell Function Subsequent to Alterations in the Fetal Testis Protome (AOP 68, as molecular initiating event)